MNXR130965: 3(or 17)beta-hydroxysteroid dehydrogenase

Reaction: 2 NADH + 2 H(+) + (1R)-bornane-2,3-dione = 1,7,7-trimethylbicyclo[2.2.1]heptane-2,3-diol + 2 NAD(+)
Mass and charge balanced.
Compounds:
- NADH (MNXM10; chebi:57945), C21H27N7O14P2, charge -2, SMILES NC(=O)C1=CN([C@@H]2O[C@H](COP(=O)([O-])OP(=O)([O-])OC[C@H]3O[C@@H](N4C=NC5=C4N=CN=C5N)[C@H](O)[C@@H]3O)[C@@H](O)[C@H]2O)C=CC1
- H(+) (MNXM1; mnx:PROTON), H, charge 1, SMILES [H+]
- (1R)-bornane-2,3-dione (MNXM733760; chebi:36778), C10H14O2, charge 0, SMILES CC1(C)[C@@H]2CC[C@@]1(C)C(=O)C2=O
- 1,7,7-trimethylbicyclo[2.2.1]heptane-2,3-diol (MNXM162882; sabiorkM:27257), C10H18O2, charge 0, SMILES CC1(C)C2CCC1(C)C(O)C2O
- NAD(+) (MNXM8; chebi:57540), C21H26N7O14P2, charge -1, SMILES NC(=O)C1=CC=C[N+]([C@@H]2O[C@H](COP(=O)([O-])OP(=O)([O-])OC[C@H]3O[C@@H](N4C=NC5=C4N=CN=C5N)[C@H](O)[C@@H]3O)[C@@H](O)[C@H]2O)=C1
EC numbers: 1.1.1.51 (3(or 17)beta-hydroxysteroid dehydrogenase); 1.1.1.62 (17beta-estradiol 17-dehydrogenase)

The same reaction in each source database:
- SABIO-RK 11972: 2 NADH + 2 H+ + (1R)-(-)-Camphorquinone = 2 NAD+ + 1,7,7-trimethylbicyclo[2.2.1]heptane-2,3-diol
